2-Hydroxycyclohexane-1-carbonyl-CoA + NAD+ <=> 2-Oxocyclohexane-1-carbonyl-CoA + NADH + H+
KEGG reaction R05582

Equation:
2-Hydroxycyclohexane-1-carbonyl-CoA + NAD+ <=> 2-Oxocyclohexane-1-carbonyl-CoA + NADH + H+

Compounds:
  NAD+ (C00003, C21H28N7O14P2)
  NADH (C00004, C21H29N7O14P2)
  H+ (C00080, H)
  2-Hydroxycyclohexane-1-carbonyl-CoA (C09812, C28H46N7O18P3S)
  2-Oxocyclohexane-1-carbonyl-CoA (C09813, C28H44N7O18P3S)

Substrate-product pairs:
  NAD+ / NADH (RC00001)
  2-Hydroxycyclohexane-1-carbonyl-CoA / 2-Oxocyclohexane-1-carbonyl-CoA (RC00154)

Pathways:
  Benzoate degradation (map00362)
  Metabolic pathways (map01100)
  Microbial metabolism in diverse environments (map01120)
  Degradation of aromatic compounds (map01220)

Modules:
  Benzoate degradation, cyclohexanecarboxylic acid =>pimeloyl-CoA (M00540)

Enzymes:
  (EC 1.1.1.-)

Orthologs:
  2-hydroxycyclohexanecarboxyl-CoA dehydrogenase (badH, K07535)

Comment:
  BadH
